Peptidoglycan biosynthesis in Coxiella burnetii (strain CbuG_Q212) (Coxiella burnetii (strain Q212))

Class: Cell wall biogenesis

Member: Phospho-N-acetylmuramoyl-pentapeptide-transferase, gene mraY (CbuG_1888), UniProt B6J2Q9, EC 2.7.8.13
  UDP-N-acetyl-alpha-D-muramoyl-L-alanyl-gamma-D-glutamyl-meso-2,6-diaminopimeloyl-D-alanyl-D-alanine + di-trans,octa-cis-undecaprenyl phosphate = di-trans,octa-cis-undecaprenyl diphospho-N-acetyl-alpha-D-muramoyl-L-alanyl-D-glutamyl-meso-2,6-diaminopimeloyl-D-alanyl-D-alanine + UMP [RHEA:28386]
  Cofactors: Mg(2+)
  Location: Cell inner membrane; Multi-pass membrane protein
  Evidence for the pathway: by sequence model
Member: UDP-N-acetylglucosamine 1-carboxyvinyltransferase, gene murA (CbuG_1252), UniProt B6J0U7, EC 2.5.1.7
  phosphoenolpyruvate + UDP-N-acetyl-alpha-D-glucosamine = UDP-N-acetyl-3-O-(1-carboxyvinyl)-alpha-D-glucosamine + phosphate [RHEA:18681]
  Location: Cytoplasm
  Evidence for the pathway: by sequence model
Member: UDP-N-acetylenolpyruvoylglucosamine reductase, gene murB (CbuG_1879), UniProt B6J2Q1, EC 1.3.1.98
  UDP-N-acetyl-alpha-D-muramate + NADP(+) = UDP-N-acetyl-3-O-(1-carboxyvinyl)-alpha-D-glucosamine + NADPH + H(+) [RHEA:12248]
  Cofactors: FAD
  Location: Cytoplasm
  Evidence for the pathway: by sequence model
Member: UDP-N-acetylmuramate--L-alanine ligase, gene murC (CbuG_1880), UniProt B6J2Q2, EC 6.3.2.8
  UDP-N-acetyl-alpha-D-muramate + L-alanine + ATP = UDP-N-acetyl-alpha-D-muramoyl-L-alanine + ADP + phosphate + H(+) [RHEA:23372]
  Location: Cytoplasm
  Evidence for the pathway: by sequence model
Member: UDP-N-acetylmuramoylalanine--D-glutamate ligase, gene murD (CbuG_1884), UniProt B6J2Q5, EC 6.3.2.9
  UDP-N-acetyl-alpha-D-muramoyl-L-alanine + D-glutamate + ATP = UDP-N-acetyl-alpha-D-muramoyl-L-alanyl-D-glutamate + ADP + phosphate + H(+) [RHEA:16429]
  Location: Cytoplasm
  Evidence for the pathway: by sequence model
Member: UDP-N-acetylglucosamine--N-acetylmuramyl-(pentapeptide) pyrophosphoryl-undecaprenol N-acetylglucosamine transferase, gene murG (CbuG_1881), UniProt B6J2Q3, EC 2.4.1.227
  di-trans,octa-cis-undecaprenyl diphospho-N-acetyl-alpha-D-muramoyl-L-alanyl-D-glutamyl-meso-2,6-diaminopimeloyl-D-alanyl-D-alanine + UDP-N-acetyl-alpha-D-glucosamine = di-trans,octa-cis-undecaprenyl diphospho-[N-acetyl-alpha-D-glucosaminyl-(1->4)]-N-acetyl-alpha-D-muramoyl-L-alanyl-D-glutamyl-meso-2,6-diaminopimeloyl-D-alanyl-D-alanine + UDP + H(+) [RHEA:31227]
  Location: Cell inner membrane; Peripheral membrane protein; Cytoplasmic side
  Function: Cell wall formation. Catalyzes the transfer of a GlcNAc subunit on undecaprenyl-pyrophosphoryl-MurNAc-pentapeptide (lipid intermediate I) to form undecaprenyl-pyrophosphoryl-MurNAc-(pentapeptide)GlcNAc (lipid intermediate II).
  Evidence for the pathway: by sequence model
